Pathway figure: ROCK activation of YAP/TAZ-TEAD–directed profibrotic gene expression
Paper: The Rho Kinases: Critical Mediators of Multiple Profibrotic Processes and Rational Targets for New Therapies for Pulmonary Fibrosis. Rachel S. Knipe, et al. Pharmacol Rev. 2015 Jan;67(1):103-117. PMC4279074, Fig. 4
Automatic matches of the figure's words to Homo sapiens gene names (unchecked): ACTG1, LPA, MCAT, ACTB, ACTC1, ROCK1, ACTG2, LAT, ACTA1, ROCK2, ACTA2, YY1AP1, YWHAQ

Caption: ROCK activation of YAP/TAZ-TEAD–directed profibrotic gene expression. In addition to the MRTF-SRF pathway, ROCK has recently been shown to regulate gene expression through the downstream effectors of the Hippo pathway, the transcriptional coactivators YAP and TAZ. YAP and TAZ bind and activate the TEAD family of transcription factors, which directs the expression of genes that promote cell proliferation, including CTGF. The subcellular localization of YAP and TAZ is determined by their phosphorylation state. Phosphorylation of YAP and TAZ by Lats 1/2 kinases results in their sequestration in the cytoplasm due to binding by 14-3-3 regulatory proteins; inhibition of Lats 1/2 kinases results in YAP/TAZ dephosphorylation and nuclear translocation. LPA activation of its G protein–coupled receptors has been shown to inhibit Lats 1/2 kinases, and promote YAP/TAZ dephosphorylation, as has matrix stiffening, through a signaling pathway that also involves ROCK activation and actin polymerization.
